Organism: Homo sapiens

Regulation collected from pathway and interaction resources:
- ESR1 (Estrogen receptor) activates [this gene product] [SPIKE; PMID 14605097]
- ESR1 (Estrogen receptor) regulates transcription of [this gene product] [HTRIdb, PAZAR, ReMap, DoRothEA confidence B; PMID 18414489]

Intercellular roles and location: intracellular, transmembrane

Target: EEIG1
Identifier: Q5T9C2
Protein name: Early estrogen-induced gene 1 protein